Heme O biosynthesis in Corynebacterium glutamicum (strain ATCC 13032 / DSM 20300 / JCM 1318 / BCRC 11384 / CCUG 27702 / LMG 3730 / NBRC 12168 / NCIMB 10025 / NRRL B-2784 / 534)

Class: Porphyrin-containing compound metabolism

Sub-pathway: heme O from protoheme
Step 1 of 1: Protoheme IX farnesyltransferase, gene ctaB (Cgl1573), UniProt Q8NQ66, EC 2.5.1.141
  heme b + (2E,6E)-farnesyl diphosphate + H2O = Fe(II)-heme o + diphosphate [RHEA:28070]
  Location: Cell membrane; Multi-pass membrane protein
  Evidence for the pathway: by sequence model
